PdxR - Streptococcaceae
Streptococcaceae, RegPrecise 3

Biological process: Pyridoxine biosynthesis
Effector: Pyridoxal-5-phosphate
Regulator family: GntR/MocR
Regulator type: Transcription factor
Genomes: Streptococcus pyogenes M1 GAS (3 genes); Streptococcus mutans UA159 (3 genes); Streptococcus sanguinis SK36 (3 genes); Streptococcus gordonii str. Challis substr. CH1 (2 genes); Streptococcus dysgalactiae subsp. equisimilis GGS_124 (3 genes); Streptococcus equi subsp. zooepidemicus MGCS10565 (3 genes); Streptococcus gallolyticus UCN34 (3 genes)
Most common sites: TATTGTA-(18)-TACAATA

Regulated gene orthologs, most conserved first:
- pdxK (Pyridoxal kinase (EC 2.7.1.35)): 7 of 7 genomes (SPy1209, SMU.954, SSA_1400, SGO_0964, SDEG_1022, Sez_0951, GALLO_1110)
- pdxR (Pyridoxine biosynthesis transcriptional regulator PdxR, GntR family): 7 of 7 genomes (SPy1210, SMU.953c, SSA_1401, SGO_0963, SDEG_1023, Sez_0950, GALLO_1111)
- pdxU (Substrate-specific component PdxU of predicted pyridoxine ECF transporter): 6 of 7 genomes (SPy1208, SMU.955, SSA_1399, SDEG_1021, Sez_0952, GALLO_1109)
